ADCY8 (adenylate cyclase 8 (brain))
Signalling relations curated in SPIKE. Organism: Homo sapiens.

Member of: ADCY (family); Adenylate cyclase [plasma membrane] (family)
Interacts with: CFTR (Y2H) [PMID 17145710]